Pathway figure: Metabolic functions represented by gene transcription activities that changed significantly in the L
Paper: Uncovering complex microbiome activities via metatranscriptomics during 24 hours of oral biofilm assembly and maturation. Anna Edlund, et al. Microbiome. 2018;6:217. PMC6284299, Fig. 4

Caption: Metabolic functions represented by gene transcription activities that changed significantly in the L. fermentum genome. Y-axis: relative mRNA read abundance values in percent; x-axis: time points of biofilm maturation (x-axis). Upper panel: Metabolism of carbohydrates via the pentose pathway, pyruvate and glycerol oxidation, as well as the pH neutralizing arginine deiminase pathways were highly expressed during L. fermentum’s establishment as a secondary biofilm colonizer. Phage related proteins, and 67 transposases were also highly upexpressed suggesting that gene rearrangements and phage induction are of major importance in L. fermentum colonization success. Genes encoding two membrane proteins, a glyceraldehyde 3-phosphate dehydrogenase (GAPDH) and a manganese transporter (MntH) were also highly upexpressed and suggest that: L. fermentum is capable of forming a Lactate-Mn(II) complex that assists in the intracellular removal of reactive oxygen species (ROS); and employs GADPH in glycolysis or for attaching to primary colonizers in the in vitro biofilm community, which supports its further colonization and growth
